# ABCC2 inhibitor
KEGG drug group DG02867

## Class
* Transporter inhibitor

## Members
* D00355  Lansoprazole (JP18/USP/INN)  <JP/US>
* D00197  Reserpine (JP18/USP/INN)
